Farnesoid-X receptor as a therapeutic target for inflammatory bowel disease and colorectal cancer
Farnesoid-X receptor as a therapeutic target for inflammatory bowel disease and colorectal cancer. Mengjiao Zhou, et al. Front Pharmacol. 2022;13:1016836. PMC9583386, F3

Targeting FXR to treat CRC. OCA inhibits the occurrence of EMT by activating FXR, thus blocking the metastasis of colon cancer cells and promoting the apoptosis of cancer cells, increasing the expression of EMT marker gene E-cadherin, and decreasing the level of vimentin. The specific mechanism is that OCA promotes the binding of FXR to SOCS3 promoter FXRE/IR9, inhibiting the JAK2/STAT3 pathway associated with colon cancer.

Automatic matches of the figure's words to Mus musculus gene names (unchecked): Cdh1, Ir9, Socs3
